Compound: Phenolic steroid
KEGG compound C02453

[Properties]
* Formula: C18H24O
* Exact mass: 256.1827
* Mol weight: 256.38

[Reactions]
* 3'-Phosphoadenylyl sulfate + Phenolic steroid <=> Adenosine 3',5'-bisphosphate + Steroid O-sulfate (R03946, EC 2.8.2.15)

[Comment]
* Generic compound in reaction hierarchy

[Cross-references]
* PubChem: 5473
* ChEBI: 177917
* J-GLOBAL: J71.376G
